Target: IGHM
Organism: Homo sapiens
Identifier: P01871
Protein name: Immunoglobulin heavy constant mu

Regulation collected from pathway and interaction resources:
PTK2 (Focal adhesion kinase 1) acts on IGHM [HPRD, PhosphoPoint, SPIKE; PMID 11389892]
FOXP3 (Forkhead box protein P3) regulates transcription of IGHM [HTRIdb; PMID 20554955]
NOTCH1 (Neurogenic locus notch homolog protein 1) represses transcription of IGHM [TFactS; PMID 10644343]
RBPJ (Recombining binding protein suppressor of hairless) represses transcription of IGHM [TFactS; PMID 10644343]
SATB2 (DNA-binding protein SATB2) induces transcription of IGHM [SIGNOR; PMID 14701874]
Binding partners, no direction known: CD22 [HPRD, SPIKE; PMID 8475064, 14688345]; CD79A [HINT, HPRD, SPIKE; PMID 35981028, 35981043, 9561918, 16713569]; CEP72 [HPRD, SPIKE; PMID 16189514, 17145710]; HSPA5 [HPRD, SPIKE; PMID 3122216, 16713569]; JCHAIN [HINT, HPRD, SPIKE; PMID 32029689, 33513362, 36274064, 36949194, 37095205, 37156765, 37828011, 1472500, 16713569]; UBQLN4 [HPRD, SPIKE; PMID 16713569]; VPREB1 [HPRD, SPIKE; PMID 11564802, 2117639, 7961773, 16713569]; VPREB3 [HPRD, SPIKE; PMID 7961773, 16713569]

Intercellular roles and location: cell surface, extracellular, intracellular, plasma membrane transmembrane, receptor, secreted, transmembrane
NetPath pathways: B cell receptor (BCR)